MNXR178632: Thiol oxidase

Reaction: O2 + 4 Sulfhydryls = 2 R'C(R)S-S(R)CR' + 2 H2O
Mass and charge balanced.
EC numbers: 1.8.3.2 (thiol oxidase)

The same reaction in each source database:
- ModelSEED rxn29009 (Thiol oxidase; THIOL-OXIDASE-RXN.m): O2 + 4 Sulfhydryls = 2 H2O + 2 R'C(R)S-S(R)CR'
- ModelSEED rxn38719 (THIOL-OXIDASE-RXN.e; Thiol oxidase): O2 + 4 Sulfhydryls = 2 H2O + 2 R'C(R)S-S(R)CR'
- ModelSEED rxn38720 (THIOL-OXIDASE-RXN.n; Thiol oxidase): O2 + 4 Sulfhydryls = 2 H2O + 2 R'C(R)S-S(R)CR'
